Reaction: apo-diglucosyl-salmochelin esterase
KEGG reaction R12475

## Equation
Diglucosyl-enterobactin + H2O <=> Diglucosyl-(2,3-dihydroxybenzoylserine)3

## Compounds
H2O (C00001, H2O)
Diglucosyl-enterobactin (C22181, C42H47N3O25)
Diglucosyl-(2,3-dihydroxybenzoylserine)3 (C22187, C42H49N3O26)

## Enzymes
apo-salmochelin esterase (EC 3.1.1.107)

## Cross-references
RHEA: 60419
